Reaction: prostaglandin F2alpha (MNXM1364070) + Thioredoxin disulfide (MNXM729077) = prostaglandin H2 (MNXM730289) + Thioredoxin (MNXM741334)
Mass and charge balanced.

The same reaction in each source database:
- KEGG: Thioredoxin + Prostaglandin H2 <=> Thioredoxin disulfide + Prostaglandin F2alpha

Names: thioredoxin:(5Z,9alpha,11alpha,13E,15S)-9,11-epidioxy-15-hydroxy-prosta-5,13-dienoate oxidoreductase; prostamide/prostaglandin F2alpha synthase
EC numbers: 1.11.1.20 (prostamide/prostaglandin F2alpha synthase)
Source identifiers: KEGG R09506
MetaNetX MNXR150545
